Selenocysteinyl-tRNA(Sec) biosynthesis in Metamycoplasma arthritidis (strain 158L3-1) (Mycoplasma arthritidis)

Class: Aminoacyl-tRNA biosynthesis

Sub-pathway: L-seryl-tRNA(Sec) from L-serine and tRNA(Sec)
Step 1 of 1: Serine--tRNA ligase, gene serS (MARTH_orf851), UniProt B3PNG9, EC 6.1.1.11
  tRNA(Ser) + L-serine + ATP = L-seryl-tRNA(Ser) + AMP + diphosphate + H(+) [RHEA:12292]
  tRNA(Sec) + L-serine + ATP = L-seryl-tRNA(Sec) + AMP + diphosphate + H(+) [RHEA:42580]
  Location: Cytoplasm
  Function: Catalyzes the attachment of serine to tRNA(Ser). Is also able to aminoacylate tRNA(Sec) with serine, to form the misacylated tRNA L-seryl-tRNA(Sec), which will be further converted into selenocysteinyl-tRNA(Sec).
  Evidence for the pathway: by sequence model
